MNXR157062: Exchnage reaction for des-isoproylpropionic-acid-fluvastatin in hepatic vein

Reaction: Des-isoproylpropionic-acid-fluvastatin (MNXM744852) [side 1] = Des-isoproylpropionic-acid-fluvastatin (MNXM744852) [side 2]
Mass and charge balanced. Transport between compartments.
Compounds:
- Des-isoproylpropionic-acid-fluvastatin (MNXM744852; biggM:profvs), C18H16FNNaO2, charge 1, SMILES O=C(O)CCCC1=C(C2=CC=C(F)C=C2)C2=CC=CC=C2N1.[Na+]

The same reaction in each source database:
- BiGG EX_profvs_e (Exchnage reaction for des-isoproylpropionic-acid-fluvastatin in hepatic vein): Des-isoproylpropionic-acid-fluvastatin [model boundary] = Des-isoproylpropionic-acid-fluvastatin [extracellular]
- BiGG PROFVStev (Exit of des-isoproylpropionic-acid-fluvastatin into hepatic vein): Des-isoproylpropionic-acid-fluvastatin [extracellular] = Des-isoproylpropionic-acid-fluvastatin [cytosol]
